Tropane, piperidine and pyridine alkaloid biosynthesis in Gloeocapsopsis dulcis
Subsystem of Moore2023 - Gloeocapsopsis dulcis model  (BioModels MODEL2303050001), a genome-scale metabolic model of Gloeocapsopsis dulcis. It holds 3 reactions.
The model assigns no subsystems; reactions are grouped by the KEGG pathway of their KEGG reaction, so a group may be only a fragment of its pathway.

reaction | equation | compartment | EC | gene rule | PMID
rxn00493_c0: L-Phenylalanine:2-oxoglutarate aminotransferase | 2-Oxoglutarate + L-Phenylalanine ⇌ L-Glutamate + Phenylpyruvate | cytosol | 2.6.1.58, 2.6.1.5, 2.6.1.9, 2.6.1.1, 2.6.1.57 | - | -
rxn02916_c0: 6-Amino-2-oxohexanoate cyclation | 2-Oxo-6-aminocaproate → H2O + H+ + delta1-Piperideine-2-carboxylate | cytosol | - | - | -
rxn00322_c0: L-lysine carboxy-lyase (cadaverine-forming) | L-Lysine + H+ → CO2 + Cadaverine | cytosol | 4.1.1.18 | - | -